Equation: formyl-CoA + succinate = succinyl-CoA + formate
Left side:
- formyl-CoA [formyl-CoA(4−)]: CHEBI:57376; formula C22H32N7O17P3S, charge -4; SMILES CC(C)(COP(=O)([O-])OP(=O)([O-])OC[C@H]1O[C@@H](n2cnc3c(N)ncnc32)[C@H](O)[C@@H]1OP(=O)([O-])[O-])[C@@H](O)C(=O)NCCC(=O)NCCSC=O
- succinate [succinate(2−)]: CHEBI:30031; formula C4H4O4, charge -2; SMILES O=C([O-])CCC(=O)[O-]
Right side:
- succinyl-CoA [succinyl-CoA(5−)]: CHEBI:57292; formula C25H35N7O19P3S, charge -5; SMILES CC(C)(COP(=O)([O-])OP(=O)([O-])OC[C@H]1O[C@@H](n2cnc3c(N)ncnc32)[C@H](O)[C@@H]1OP(=O)([O-])[O-])[C@@H](O)C(=O)NCCC(=O)NCCSC(=O)CCC(=O)[O-]
- formate: CHEBI:15740; formula CHO2, charge -1; SMILES O=C[O-]
Reaction SMILES (left to right): [H]C(=O)SCCNC(=O)CCNC(=O)[C@H](O)C(C)(C)COP(=O)([O-])OP(=O)([O-])OC[C@H]1O[C@@H](N2C=NC3=C2N=CN=C3N)[C@H](O)[C@@H]1OP(=O)([O-])[O-].O=C([O-])CCC(=O)[O-]>>CC(C)(COP(=O)([O-])OP(=O)([O-])OC[C@H]1O[C@@H](N2C=NC3=C2N=CN=C3N)[C@H](O)[C@@H]1OP(=O)([O-])[O-])[C@@H](O)C(=O)NCCC(=O)NCCSC(=O)CCC(=O)[O-].[H]C(=O)[O-]
Status: approved, chemically balanced.

Enzymes curated in Swiss-Prot (2 proteins, 2 organisms):
- Escherichia coli (strain K12): frc (P69902; experimental; PMID:18245280)
- Oxalobacter formigenes: frc (O06644; experimental; PMID:18245280, PMID:2361939)

Literature: PMID:18245280, PMID:2361939

Enzyme classification: EC 2.8.3.16, formyl-CoA transferase
Cross-references: MetaCyc RXN-19490
Rhea entry RHEA:71735.
